A compound

Properties:
* Formula: C38H42N2O6
* Exact mass: 622.3043
* Mol weight: 622.75

Classification:
* Phytochemical compounds > Alkaloids > Alkaloids derived from tyrosine > Isoquinoline alkaloids

The compound described above: Rodiasine
KEGG compound C09624

Cross-references:
* CAS: 6391-64-6
* PubChem: 11814
* ChEBI: 8886
* KNApSAcK: C00001912
* J-GLOBAL: J37.157B
